JMY in p53 Regulation
The Role of JMY in p53 Regulation. Omanma Adighibe, et al. Cancers (Basel). 2018 Jun;10(6):173. PMC6025294

JMY (Junctional Mediating and Regulating Y protein)/P53 interaction pathway. (A) JMY’s regulation. In unperturbed cells, JMY levels are maintained at a constant state by a balance between transcription and degradation. The latter is controlled by Mdm2 which ubiquitinates JMY leading to its degradation by proteasomes. Following DNA damage, the newly phosphorylated E2F1 induces increased transcription of JMY, while ataxia-telangiectasia mutated (ATM) dampens MDM2 activity. Furthermore, actin monomers form polymers and therefore are no longer available to bind to JMY and sequester it in the cytoplasm. Since it is no longer bound to actin monomers, JMY can then bind to Importin and translocate to the nucleus. This causes the levels of JMY in the nucleus to increase and form a complex with P300. Stability of this complex is further increased by linkage with phosphorylated Stress responsive activator of p53 (Strap). Based on: [,,,,]. (B) JMY’s effect on p53. Following DNA damage, p53 is phosphorylated and escapes degradation resulting in upregulation of p53 levels. Phosphorylated p53 binds to the JMY/p300/Strap complex and its transcriptional activity increases. Based on: []. (C) Formation of molecular complexes and their effects on apoptosis and cell cycle. Following DNA damage, p53 is phosphorylated and released from MDM2. It binds to the p300/JMY/Strap complex which causes acetylation of five Lysine residues located on the C terminus region of p53. This leads to an increased ability of p53 to transcribe Bax, but not p21, resulting in a preferential activation of the apoptotic pathway over cell cycle arrest. However, when PRMT5 is recruited to Strap that is bound to the JMY/p300 complex, this triggers the methylation of p53 shifting the process away from Bax transcription and apoptosis to increased transcription of p21 and induction of cell cycle arrest. PRMT5 further reinforces this switch by E2F1 inhibition via methylation which reduces JMY’s transcription. Based on and modified from: [,,,,,].

Candidate Homo sapiens genes, from OCR of the figure and alias matching: ACTC1, ACTG2, ACTA2, ACTB, MDM2, TP53, ACTA1, E2F1, ATM, EP300, ACTG1, JMY, STRAP
